Kinetic measurements of one enzymatic reaction
Acinetobacter gerneri: Carboxylic ester hydrolases (EC 3.1.1). Source: Growth of Acinetobacter gerneri P7 on polyurethane and the purification and characterization of a polyurethanase enzyme (PMID 22228300).
  forward direction
Alicyclobacillus acidocaldarius: carboxylesterase (EC 3.1.1.1). Source: Residues at the active site of the esterase 2 from Alicyclobacillus acidocaldarius involved in substrate specificity and catalytic activity at high temperature (PMID 11447219).
  forward direction
  forward direction; rate law Michaelis-Menten; recombinant; kcat/Km(p-Nitrophenyl butyrate) 3e+06 M^-1 s^-1, kcat 2180 s^-1, Km(p-Nitrophenyl butyrate) 0.00076 M
Alicyclobacillus acidocaldarius: carboxylesterase (EC 3.1.1.1), Q7SIG1. Source: Substrate specificity and kinetic properties of enzymes belonging to the hormone-sensitive lipase family: comparison with non-lipolytic and lipolytic carboxylesterases (PMID 16325466).
  forward direction; pH 7.5, 25 °C; Km(p-Nitrophenyl butyrate) 5e-05 M, kcat 480 s^-1, concentration(p-Nitrophenyl butyrate) 0 to 0.0015 M
Archaeoglobus fulgidus: carboxylesterase (EC 3.1.1.1), AF_1716 (O28558). Source: Substrate specificity and kinetic properties of enzymes belonging to the hormone-sensitive lipase family: comparison with non-lipolytic and lipolytic carboxylesterases (PMID 16325466).
  forward direction; pH 7.5, 25 °C; Km(p-Nitrophenyl butyrate) 4e-05 M, kcat 140 s^-1
Bacillus sp.: carboxylesterase (EC 3.1.1.1), Q6DV84. Source: Cloning, recombinant expression and biochemical characterisation of novel esterases from Bacillus sp. associated with the marine sponge Aplysina aerophoba (PMID 15614567).
  forward direction; rate law Michaelis-Menten; recombinant; pH 7.5; concentration(p-Nitrophenyl butyrate) 0.01 to 0.15 M, Km(p-Nitrophenyl butyrate) 0.0002 M, Vmax 0.0006667 M s^-1 g^-1
Bacillus sp.: carboxylesterase (EC 3.1.1.1), Q6DV85. Source: Cloning, recombinant expression and biochemical characterisation of novel esterases from Bacillus sp. associated with the marine sponge Aplysina aerophoba (PMID 15614567).
  forward direction; rate law Michaelis-Menten; recombinant; pH 7.5; concentration(p-Nitrophenyl butyrate) 0.01 to 0.15 M, Vmax 0.0005 M s^-1 g^-1, Km(p-Nitrophenyl butyrate) 0.0002 M
Bacillus subtilis: Carboxylic ester hydrolases (EC 3.1.1).
  forward direction
Bacillus subtilis: carboxylesterase (EC 3.1.1.1). Source: A novel esterase from Bacillus subtilis (RRL 1789): purification and characterization of the enzyme (PMID 16269247).
  forward direction; rate law Michaelis-Menten; pH 7.5, 37 °C; Km(p-Nitrophenyl butyrate) 4e-06 M, concentration(p-Nitrophenyl butyrate) 0 to 0.02 M
Bacillus subtilis: carboxylesterase (EC 3.1.1.1), lipA (O32129). Source: Substrate specificity and kinetic properties of enzymes belonging to the hormone-sensitive lipase family: comparison with non-lipolytic and lipolytic carboxylesterases (PMID 16325466).
  forward direction; pH 7.5, 25 °C; kcat 50 s^-1, Km(p-Nitrophenyl butyrate) 0.00075 M
Candida antarctica: Carboxylic ester hydrolases (EC 3.1.1), P41365.
  forward direction
Cavia porcellus: carboxylesterase (EC 3.1.1.1), PNLIPRP2 (P81139). Source: Substrate specificity and kinetic properties of enzymes belonging to the hormone-sensitive lipase family: comparison with non-lipolytic and lipolytic carboxylesterases (PMID 16325466).
  forward direction; tissue pancreas; pH 7.5, 25 °C; concentration(p-Nitrophenyl butyrate) 0 to 0.008 M, Km(p-Nitrophenyl butyrate) 0.001 M, kcat 50 s^-1
Escherichia coli: Carboxylic ester hydrolases (EC 3.1.1), aes (P23872). Source: Identification of catalytically essential residues in Escherichia coli esterase by site-directed mutagenesis (PMID 10431819).
  forward direction; rate law Michaelis-Menten; recombinant; pH 7.1, 25 °C; Km(p-Nitrophenyl butyrate) 0.0005 M, kcat 30.9 s^-1
  forward direction
Escherichia coli: Carboxylic ester hydrolases (EC 3.1.1), aes (P23872). Source: An esterase from Escherichia coli with a sequence similarity to hormone-sensitive lipase (PMID 9576853).
  forward direction; rate law Michaelis-Menten; recombinant; pH 7.1, 25 °C; kcat/Km(p-Nitrophenyl butyrate) 6.18e+04 M^-1 s^-1, Km(p-Nitrophenyl butyrate) 0.0005 M, kcat 30.9 s^-1
  forward direction; specific enz. activity 0.00057 mol s^-1 g^-1
Escherichia coli: carboxylesterase (EC 3.1.1.1), bioH (P13001). Source: Integrating structure, bioinformatics, and enzymology to discover function: BioH, a new carboxylesterase from Escherichia coli (PMID 12732651).
  forward direction; rate law Michaelis-Menten; recombinant; pH 8, 37 °C; kcat/Km(p-Nitrophenyl butyrate) 1.85e+04 M^-1 s^-1, kcat 6.1 ± 0.7 s^-1, Km(p-Nitrophenyl butyrate) 0.00033 ± 6e-05 M
Escherichia coli: S-formylglutathione hydrolase (EC 3.1.2.12), yeiG (P33018). Source: Molecular basis of formaldehyde detoxification. Characterization of two S-formylglutathione hydrolases from Escherichia coli, FrmB and YeiG (PMID 16567800).
  forward direction; rate law Michaelis-Menten; recombinant; pH 8, 37 °C; Km(p-Nitrophenyl butyrate) 0.0007 ± 3e-05 M, concentration(p-Nitrophenyl butyrate) 5e-06 to 0.0015 M, Vmax 1.167e-05 ± 8.333e-07 mol s^-1 g^-1, concentration(unknown compound) 0.002 to 0.01 mg/ml, kcat/Km(p-Nitrophenyl butyrate) 510 M^-1 s^-1, kcat 0.36 ± 0.03 s^-1
Escherichia coli: palmitoyl-CoA hydrolase (EC 3.1.2.2), tesA (P0ADA1). Source: Functional role of catalytic triad and oxyanion hole-forming residues on enzyme activity of Escherichia coli thioesterase I/protease I/phospholipase L1 (PMID 16515533).
  forward direction; rate law Michaelis-Menten; recombinant; pH 7, 37 °C; kcat 15.29 ± 0.79 s^-1, Km(p-Nitrophenyl butyrate) 0.00087 ± 0.00013 M, concentration(p-Nitrophenyl butyrate) 0.0005 to 0.0025 M, kcat/Km(p-Nitrophenyl butyrate) 1.775e+04 M^-1 s^-1
  forward direction
Fusarium solani: carboxylesterase (EC 3.1.1.1). Source: Substrate specificity and kinetic properties of enzymes belonging to the hormone-sensitive lipase family: comparison with non-lipolytic and lipolytic carboxylesterases (PMID 16325466).
  forward direction; recombinant; pH 7.5, 25 °C; Km(p-Nitrophenyl butyrate) 0.0004 M, kcat 525 s^-1
Fusarium vanettenii: cutinase (EC 3.1.1.74), CUT1 (P00590).
  forward direction; rate law Michaelis-Menten; recombinant; pH 8, 40 °C; Km(p-Nitrophenyl butyrate) 0.000272 ± 1e-05 M, kcat/Km(p-Nitrophenyl butyrate) 3.214e+06 M^-1 s^-1, concentration(p-Nitrophenyl butyrate) 0.0001 to 0.002 M, kcat 837 ± 25 s^-1
  forward direction; inhibited by SDS; rate law Competitive inhibition; recombinant; pH 8, 37 °C; concentration(unknown compound) 5e-09 M, Ki(SDS) 0.0006575 M, concentration(SDS) 0 to 0.001 M
Hirudo medicinalis: acetylcholinesterase (EC 3.1.1.7). Source: Solubilization, molecular forms, purification and substrate specificity of two acetylcholinesterases in the medicinal leech (Hirudo medicinalis) (PMID 7702560).
  forward direction; rate law Michaelis-Menten; pH 7.2, 25 °C; Km(p-Nitrophenyl butyrate) 0.0004 M, Vmax 3.333e-07 mol s^-1 g^-1, kcat/Km(p-Nitrophenyl butyrate) 70 M^-1 s^-1, kcat 0.03 s^-1, concentration(p-Nitrophenyl butyrate) 3e-06 to 0.0001 M
  forward direction; rate law Michaelis-Menten; pH 7.2, 25 °C; kcat/Km(p-Nitrophenyl butyrate) 1.31e+04 M^-1 s^-1, concentration(p-Nitrophenyl butyrate) 3e-06 to 0.0001 M, Km(p-Nitrophenyl butyrate) 0.00016 M, Vmax 2.817e-05 mol s^-1 g^-1, kcat 2.09 s^-1
Homo sapiens: carboxylesterase (EC 3.1.1.1).
  forward direction; rate law Michaelis-Menten; pH 7, 22 °C; concentration(p-Nitrophenyl butyrate) 3.5e-05 M, Km(p-Nitrophenyl butyrate) 2e-05 ± 6e-06 M
Homo sapiens: carboxylesterase (EC 3.1.1.1), CES1 (P23141). Source: Human monocyte carboxylesterase. Purification and kinetics (PMID 2246262).
  forward direction; tissue monocyte; recombinant; pH 7.2; Vmax 0.0002 katal g^-1, Km(p-Nitrophenyl butyrate) 0.0001 M
Homo sapiens: carboxylesterase (EC 3.1.1.1), LIPE (Q05469). Source: Substrate specificity and kinetic properties of enzymes belonging to the hormone-sensitive lipase family: comparison with non-lipolytic and lipolytic carboxylesterases (PMID 16325466).
  forward direction; recombinant; pH 7.5, 25 °C; kcat 190 s^-1, Km(p-Nitrophenyl butyrate) 0.001 M, concentration(p-Nitrophenyl butyrate) 0 to 0.008 M
Humicola insolens: Carboxylic ester hydrolases (EC 3.1.1), A0A075B5G4.
  forward direction
Ideonella sakaiensis: Carboxylic ester hydrolases (EC 3.1.1), ISF6_4831 (A0A0K8P6T7). Source: Structural and functional characterization of polyethylene terephthalate hydrolase from Ideonella sakaiensis (PMID 30502092).
  forward direction; recombinant; pH 8, 30 °C; concentration(unknown compound) 7e-06 M, concentration(p-Nitrophenyl butyrate) 5e-05 to 0.0005 M, kcat/Km(p-Nitrophenyl butyrate) 4.298e+06 M^-1 s^-1, kcat 1353 s^-1, Km(p-Nitrophenyl butyrate) 0.0003149 M
Lactobacillus casei: carboxylesterase (EC 3.1.1.1), Q8KT44. Source: Intracellular esterase from Lactobacillus casei LILA: nucleotide sequencing, purification, and characterization (PMID 12741535).
  forward direction; recombinant; pH 5.5, 25 °C; concentration(p-Nitrophenyl butyrate) 3.9e-06 to 0.004 M, Km(p-Nitrophenyl butyrate) 9.7e-05 M, Vmax/Km(p-Nitrophenyl butyrate) 10.83 l g^-1 s^-1, Vmax 0.00105 mol s^-1 g^-1, concentration(unknown compound) 0.00017 to 0.0022 mg/ml
Lactobacillus casei: arylesterase (EC 3.1.1.2), Q7WZT5. Source: Nucleotide sequencing, purification, and biochemical properties of an arylesterase from Lactobacillus casei LILA (PMID 12939078).
  forward direction; recombinant; pH 7.5, 35 °C; Km(p-Nitrophenyl butyrate) 0.00038 M, concentration(unknown compound) 6.4e-05 to 0.003 mg/ml, Vmax 0.0002833 mol s^-1 g^-1, concentration(p-Nitrophenyl butyrate) 3.9e-06 to 0.004 M, Vmax/Km(p-Nitrophenyl butyrate) 0.75 l g^-1 s^-1
Lactobacillus helveticus: arylesterase (EC 3.1.1.2), estA (Q9LAH7). Source: Nucleotide sequencing, purification, and biochemical properties of an arylesterase from Lactobacillus casei LILA (PMID 12939078).
  forward direction; recombinant; pH 7.5, 30 °C; Km(p-Nitrophenyl butyrate) 0.00017 M, Vmax 0.0025 mol s^-1 g^-1, Vmax/Km(p-Nitrophenyl butyrate) 14.67 l g^-1 s^-1, concentration(p-Nitrophenyl butyrate) 3.9e-06 to 0.004 M, concentration(unknown compound) 6.4e-05 to 0.003 mg/ml
Lactococcus lactis subsp. cremoris: carboxylesterase (EC 3.1.1.1).
  forward direction; recombinant; pH 7.5, 30 °C; Vmax 0.0009667 mol s^-1 g^-1, concentration(unknown compound) 0.00017 to 0.0022 mg/ml, Vmax/Km(p-Nitrophenyl butyrate) 3.5 l g^-1 s^-1, Km(p-Nitrophenyl butyrate) 0.00028 M, concentration(p-Nitrophenyl butyrate) 3.9e-06 to 0.004 M
Mycobacterium tuberculosis: carboxylesterase (EC 3.1.1.1), nlhH (P9WK87). Source: Substrate specificity and kinetic properties of enzymes belonging to the hormone-sensitive lipase family: comparison with non-lipolytic and lipolytic carboxylesterases (PMID 16325466).
  forward direction; pH 7.5, 25 °C; kcat 185 s^-1, Km(p-Nitrophenyl butyrate) 5e-05 M
Pseudomonas aeruginosa: carboxylesterase (EC 3.1.1.1), estA (O33407). Source: Probing enzyme promiscuity of SGNH hydrolases (PMID 20931591).
  forward direction; rate law Michaelis-Menten; recombinant; Vmax 0.003667 mol s^-1 g^-1, concentration(p-Nitrophenyl butyrate) 0 to 0.0015 M, Km(p-Nitrophenyl butyrate) 0.0007 M, kcat 247 s^-1, kcat/Km(p-Nitrophenyl butyrate) 3.4e+05 M^-1 s^-1
Pseudomonas aeruginosa: carboxylesterase (EC 3.1.1.1), estP (Q88QS0), estA (O33407). Source: Probing enzyme promiscuity of SGNH hydrolases (PMID 20931591).
  forward direction
  values for wildtype TesA N-terminal His6-tag: Km(p-Nitrophenyl butyrate) 0.001 M, kcat(p-Nitrophenyl butyrate) 12 s^-1, kcat/Km(p-Nitrophenyl butyrate) 1.2e+04 M^-1 s^-1
  values for wildtype EstA: Km(p-Nitrophenyl butyrate) 0.0007 M, kcat(p-Nitrophenyl butyrate) 247 s^-1, kcat/Km(p-Nitrophenyl butyrate) 3.4e+05 M^-1 s^-1
  values for mutant chimer EstA-EstP: Km(p-Nitrophenyl butyrate) 0.0005 M, kcat(p-Nitrophenyl butyrate) 47 s^-1, kcat/Km(p-Nitrophenyl butyrate) 9.4e+04 M^-1 s^-1
Pseudomonas aeruginosa: carboxylesterase (EC 3.1.1.1), tesA (Q9HZY8). Source: Probing enzyme promiscuity of SGNH hydrolases (PMID 20931591).
  forward direction; rate law Michaelis-Menten; recombinant; Km(p-Nitrophenyl butyrate) 0.001 M, concentration(p-Nitrophenyl butyrate) 0 to 0.0015 M, kcat 12 s^-1, kcat/Km(p-Nitrophenyl butyrate) 1.2e+04 M^-1 s^-1, Vmax 0.0006167 mol s^-1 g^-1
Pseudomonas chlororaphis: Carboxylic ester hydrolases (EC 3.1.1).
  forward direction
Pseudomonas chlororaphis: Carboxylic ester hydrolases (EC 3.1.1), pueB (Q9R9H2).
  forward direction
Pseudomonas putida: carboxylesterase (EC 3.1.1.1), estP (Q88QS0). Source: Probing enzyme promiscuity of SGNH hydrolases (PMID 20931591).
  forward direction; rate law Michaelis-Menten; recombinant; Vmax 0.001417 mol s^-1 g^-1, Km(p-Nitrophenyl butyrate) 0.0003 M, kcat 91 s^-1, concentration(p-Nitrophenyl butyrate) 0 to 0.0015 M, kcat/Km(p-Nitrophenyl butyrate) 3.3e+05 M^-1 s^-1
  forward direction; rate law Michaelis-Menten; recombinant; kcat/Km(p-Nitrophenyl butyrate) 1.2e+06 M^-1 s^-1, Vmax 0.01225 mol s^-1 g^-1, kcat 345 s^-1, concentration(p-Nitrophenyl butyrate) 0 to 0.0015 M, Km(p-Nitrophenyl butyrate) 0.0003 M
Pseudomonas putida: carboxylesterase (EC 3.1.1.1), estP (Q88QS0), estA (O33407). Source: Probing enzyme promiscuity of SGNH hydrolases (PMID 20931591).
  forward direction
  values for wildtype EstP: Km(p-Nitrophenyl butyrate) 0.0003 M, kcat(p-Nitrophenyl butyrate) 91 s^-1, kcat/Km(p-Nitrophenyl butyrate) 3.3e+05 M^-1 s^-1
  values for wildtype EstP N-terminal domain (aa 1-296): Km(p-Nitrophenyl butyrate) 0.0003 M, kcat(p-Nitrophenyl butyrate) 345 s^-1, kcat/Km(p-Nitrophenyl butyrate) 1.2e+06 M^-1 s^-1
  values for mutant chimer EstP-EstA: Km(p-Nitrophenyl butyrate) 0.0005 M, kcat(p-Nitrophenyl butyrate) 12 s^-1, kcat/Km(p-Nitrophenyl butyrate) 2.5e+04 M^-1 s^-1
Rhizomucor miehei: carboxylesterase (EC 3.1.1.1), P19515. Source: Substrate specificity and kinetic properties of enzymes belonging to the hormone-sensitive lipase family: comparison with non-lipolytic and lipolytic carboxylesterases (PMID 16325466).
  forward direction; pH 7.5, 25 °C; Km(p-Nitrophenyl butyrate) 0.0021 M, kcat 420 s^-1
Saccharomonospora viridis: cutinase (EC 3.1.1.74), Cut190 (W0TJ64). Source: A novel Ca²⁺-activated, thermostabilized polyesterase capable of hydrolyzing polyethylene terephthalate from Saccharomonospora viridis AHK190 (PMID 24929560).
  forward direction; activated by Ca2+
  values for mutant S226P/R228S His6-tagged, pH 6.0, 50.0 °C: Km(p-Nitrophenyl butyrate) 0.00068 M, kcat(p-Nitrophenyl butyrate) 7.1 s^-1, kcat/Km(p-Nitrophenyl butyrate) 1.04e+04 M^-1 s^-1
Saccharomyces cerevisiae: Carboxylic ester hydrolases (EC 3.1.1), LPX1 (Q12405). Source: Lpx1p is a peroxisomal lipase required for normal peroxisome morphology (PMID 18199283).
  forward direction
Saccharomyces cerevisiae: triacylglycerol lipase (EC 3.1.1.3), LDH1 (P38139). Source: Involvement of the Saccharomyces cerevisiae hydrolase Ldh1p in lipid homeostasis (PMID 21478434).
  forward direction; rate law Michaelis-Menten; recombinant; 37 °C; Km(p-Nitrophenyl butyrate) 0.00077 M, Vmax 6.833e-07 mol s^-1 g^-1, concentration(p-Nitrophenyl butyrate) 0 to 0.007 M
Saccharomyces cerevisiae: triacylglycerol lipase (EC 3.1.1.3), YPR147C (Q06522). Source: Saccharomyces cerevisiae lipid droplet associated enzyme Ypr147cp shows both TAG lipase and ester hydrolase activities (PMID 29491250).
  forward direction; rate law Michaelis-Menten; recombinant; 30 °C; concentration(p-Nitrophenyl butyrate) 0 to 0.04 M, Km(p-Nitrophenyl butyrate) 0.01479 ± 0.00115 M, Vmax 0.44 ± 0.08 s^-1, kcat/Km(p-Nitrophenyl butyrate) 65 M^-1 s^-1
Sphingobium wenxiniae: pyrethroid hydrolase (EC 3.1.1.88), pytH (C0LA90). Source: Cloning of a novel pyrethroid-hydrolyzing carboxylesterase gene from Sphingobium sp. strain JZ-1 and characterization of the gene product (PMID 19581484).
  forward direction; rate law Michaelis-Menten; recombinant; pH 7.5, 37 °C; kcat 118 ± 5 s^-1, kcat/Km(p-Nitrophenyl butyrate) 6.7e+05 ± 3e+04 M^-1 s^-1, Km(p-Nitrophenyl butyrate) 0.000176 ± 8e-06 M
Streptococcus pyogenes: Carboxylic ester hydrolases (EC 3.1.1), SPy_1718 (Q99YG3). Source: Active and passive immunizations with the streptococcal esterase Sse protect mice against subcutaneous infection with group A streptococci (PMID 17502395).
  forward direction; rate law Michaelis-Menten; recombinant; pH 8; Km(p-Nitrophenyl butyrate) 0.0018 M, specific enz. activity 3 mol s^-1 g^-1
Sus scrofa: carboxylesterase (EC 3.1.1.1), Q29550. Source: Nucleoside ester prodrug substrate specificity of liver carboxylesterase (PMID 16223870).
  forward direction; tissue liver; pH 7.4, 37 °C; kcat/Km(p-Nitrophenyl butyrate) 1.958e+05 M^-1 s^-1, kcat 27.42 ± 0.7833 s^-1, Vmax 0.001371 ± 3.917e-05 mol s^-1 g^-1, concentration(unknown compound) 0.00138 mg/ml, Km(p-Nitrophenyl butyrate) 0.00014 ± 2e-05 M, concentration(p-Nitrophenyl butyrate) 3e-06 to 0.006 M
Sus scrofa: carboxylesterase (EC 3.1.1.1), Q29550. Source: Substrate specificity and kinetic properties of enzymes belonging to the hormone-sensitive lipase family: comparison with non-lipolytic and lipolytic carboxylesterases (PMID 16325466).
  forward direction; tissue liver; pH 7.5, 25 °C; concentration(p-Nitrophenyl butyrate) 0 to 0.0015 M, Km(p-Nitrophenyl butyrate) 8e-05 M, kcat 18 s^-1
Thermobifida alba: cutinase (EC 3.1.1.74), est2 (F7IX06). Source: Biochemical and genetic analysis of a cutinase-type polyesterase from a thermophilic Thermobifida alba AHK119 (PMID 22183084).
  forward direction; recombinant; pH 6, 37 °C; kcat/Km(p-Nitrophenyl butyrate) 1310 ± 130 M^-1 s^-1, Km(p-Nitrophenyl butyrate) 0.00341 ± 0.00016 M, Vmax 0.000144 ± 6.833e-06 mol s^-1 g^-1, kcat 4.48 ± 0.21 s^-1
Thermobifida cellulosilytica: cutinase (EC 3.1.1.74), cut1 (E9LVH8).
  forward direction; rate law Michaelis-Menten; recombinant; pH 7, 25 °C; kcat 195.1 ± 26.9 s^-1, Km(p-Nitrophenyl butyrate) 0.001483 ± 0.000126 M
Thermobifida cellulosilytica: cutinase (EC 3.1.1.74), cut2 (E9LVH9).
  forward direction; rate law Michaelis-Menten; recombinant; pH 7, 25 °C; Km(p-Nitrophenyl butyrate) 0.002133 ± 0.000416 M, kcat 5.3 ± 1.2 s^-1
Thermobifida fusca: cutinase (EC 3.1.1.74), cut2 (E9LVI0).
  forward direction; rate law Michaelis-Menten; recombinant; pH 7, 25 °C; Km(p-Nitrophenyl butyrate) 0.0021 ± 0.000361 M, kcat 30.9 ± 8.6 s^-1
Thermobifida fusca: cutinase (EC 3.1.1.74), cut_1 (G8GER6). Source: Production optimization and characterization of recombinant cutinases from Thermobifida fusca sp. NRRL B-8184 (PMID 23604968).
  forward direction; rate law Michaelis-Menten; recombinant; pH 8, 50 °C; kcat 178 ± 8 s^-1, Km(p-Nitrophenyl butyrate) 0.000131 ± 9e-06 M, concentration(p-Nitrophenyl butyrate) 5e-05 to 0.002 M, kcat/Km(p-Nitrophenyl butyrate) 1.35e+06 M^-1 s^-1, specific enz. activity 0.009042 ± 4.5e-05 mol s^-1 g^-1
Thermobifida fusca: cutinase (EC 3.1.1.74), TfH (Q47RJ6).
  forward direction; rate law Michaelis-Menten; recombinant; pH 8, 60 °C; kcat/Km(p-Nitrophenyl butyrate) 1.5e+06 M^-1 s^-1, concentration(p-Nitrophenyl butyrate) 0.0001 to 0.002 M, Km(p-Nitrophenyl butyrate) 0.000505 ± 2.9e-05 M, kcat 742 ± 24 s^-1
  forward direction; inhibited by SDS; rate law Competitive inhibition; recombinant; pH 8, 37 °C; Ki(SDS) 0.0009444 M, concentration(SDS) 0 to 0.001 M, concentration(unknown compound) 5e-09 M
Thermobifida fusca: cutinase (EC 3.1.1.74), TfH (Q47RJ6). Source: Extracellular location of Thermobifida fusca cutinase expressed in Escherichia coli BL21(DE3) without mediation of a signal peptide (PMID 23603671).
  forward direction
  values for mutant cutinase_NS (without signal peptide), C-terminal His-tagged, pH 8.0, 20.0 °C: Km(p-Nitrophenyl butyrate) 0.0003122 M, kcat(p-Nitrophenyl butyrate) 303.8 s^-1
Thermobifida fusca: cutinase (EC 3.1.1.74), Tfu_0882 (Q47RJ7).
  forward direction; rate law Michaelis-Menten; recombinant; pH 8, 60 °C; kcat/Km(p-Nitrophenyl butyrate) 7e+05 M^-1 s^-1, kcat 483 ± 19 s^-1, concentration(p-Nitrophenyl butyrate) 0.0001 to 0.002 M, Km(p-Nitrophenyl butyrate) 0.000673 ± 3.2e-05 M
  forward direction; inhibited by SDS; rate law Competitive inhibition; recombinant; pH 8, 37 °C; concentration(SDS) 0 to 0.001 M, Ki(SDS) 0.001386 M, concentration(unknown compound) 5e-09 M
Thermobifida fusca: cutinase (EC 3.1.1.74), cut2 (Q6A0I4). Source: Production optimization and characterization of recombinant cutinases from Thermobifida fusca sp. NRRL B-8184 (PMID 23604968).
  forward direction; rate law Michaelis-Menten; recombinant; pH 8, 50 °C; concentration(p-Nitrophenyl butyrate) 5e-05 to 0.002 M, specific enz. activity 0.01072 ± 5.667e-05 mol s^-1 g^-1, kcat/Km(p-Nitrophenyl butyrate) 2.84e+06 M^-1 s^-1, Km(p-Nitrophenyl butyrate) 8.9e-05 ± 1.7e-05 M, kcat 253 ± 11 s^-1
Thermobifida halotolerans: Carboxylic ester hydrolases (EC 3.1.1), H6WX58.
  forward direction
Thermomonospora curvata: Carboxylic ester hydrolases (EC 3.1.1), Tcur_0390 (D1A2H1). Source: Functional characterization and structural modeling of synthetic polyester-degrading hydrolases from Thermomonospora curvata (PMID 25405080).
  forward direction; rate law Michaelis-Menten; recombinant; pH 8.5, 25 °C; Km(p-Nitrophenyl butyrate) 8.31e-05 ± 1.11e-05 M, kcat 12.4 ± 0.4 s^-1
Thermomonospora curvata: Carboxylic ester hydrolases (EC 3.1.1), Tcur_1278 (D1A9G5). Source: Functional characterization and structural modeling of synthetic polyester-degrading hydrolases from Thermomonospora curvata (PMID 25405080).
  forward direction; rate law Michaelis-Menten; recombinant; pH 8.5, 25 °C; kcat 2.3 ± 0.1 s^-1, Km(p-Nitrophenyl butyrate) 8.88e-05 ± 1.28e-05 M
Thermomyces lanuginosus: carboxylesterase (EC 3.1.1.1), LIP (O59952). Source: Substrate specificity and kinetic properties of enzymes belonging to the hormone-sensitive lipase family: comparison with non-lipolytic and lipolytic carboxylesterases (PMID 16325466).
  forward direction; pH 7.5, 25 °C; Km(p-Nitrophenyl butyrate) 0.0025 M, concentration(p-Nitrophenyl butyrate) 0 to 0.008 M, kcat 580 s^-1
Triticum aestivum: chlorophyllase (EC 3.1.1.14). Source: Mechanistic analysis of wheat chlorophyllase (PMID 15913540).
  forward direction; rate law Michaelis-Menten; recombinant; pH 8, 25 °C; Km(p-Nitrophenyl butyrate) 0.00057 ± 0.00011 M, kcat 0.1717 ± 0.01167 s^-1, concentration(p-Nitrophenyl butyrate) 0 to 0.005 M, kcat/Km(p-Nitrophenyl butyrate) 301 M^-1 s^-1
unknown prokaryotic organism: Carboxylic ester hydrolases (EC 3.1.1), G9BY57. Source: Isolation of a novel cutinase homolog with polyethylene terephthalate-degrading activity from leaf-branch compost by using a metagenomic approach (PMID 22194294).
  forward direction
unknown prokaryotic organism: Carboxylic ester hydrolases (EC 3.1.1), G9BY57. Source: Crystal structure and thermodynamic and kinetic stability of metagenome-derived LC-cutinase (PMID 24593046).
  forward direction; rate law Michaelis-Menten; recombinant; pH 8, 30 °C; concentration(p-Nitrophenyl butyrate) 5e-05 to 0.005 M, kcat/Km(p-Nitrophenyl butyrate) 1.05e+06 M^-1 s^-1, Km(p-Nitrophenyl butyrate) 0.00022 ± 3e-05 M, kcat 232 ± 20 s^-1
  forward direction; rate law Michaelis-Menten; recombinant; pH 8, 30 °C; concentration(p-Nitrophenyl butyrate) 5e-05 to 0.005 M, Km(p-Nitrophenyl butyrate) 0.00027 ± 3e-05 M, kcat 278 ± 9 s^-1, kcat/Km(p-Nitrophenyl butyrate) 1.046e+06 M^-1 s^-1
  forward direction; rate law Michaelis-Menten; recombinant; pH 8, 50 °C; concentration(p-Nitrophenyl butyrate) 5e-05 to 0.005 M, kcat 359 ± 22 s^-1, kcat/Km(p-Nitrophenyl butyrate) 1.311e+06 M^-1 s^-1, Km(p-Nitrophenyl butyrate) 0.00027 ± 1e-05 M
  forward direction; rate law Michaelis-Menten; recombinant; pH 8, 50 °C; concentration(p-Nitrophenyl butyrate) 5e-05 to 0.005 M, kcat 343 ± 4 s^-1, kcat/Km(p-Nitrophenyl butyrate) 1.63e+06 M^-1 s^-1, Km(p-Nitrophenyl butyrate) 0.00021 ± 0 M
  forward direction; rate law Michaelis-Menten; recombinant; pH 8, 70 °C; kcat/Km(p-Nitrophenyl butyrate) 8.88e+05 M^-1 s^-1, Km(p-Nitrophenyl butyrate) 0.00024 ± 1e-05 M, concentration(p-Nitrophenyl butyrate) 5e-05 to 0.005 M, kcat 213 ± 3 s^-1
  forward direction; rate law Michaelis-Menten; recombinant; pH 8, 70 °C; kcat/Km(p-Nitrophenyl butyrate) 1.295e+06 M^-1 s^-1, Km(p-Nitrophenyl butyrate) 0.00025 ± 0.00015 M, concentration(p-Nitrophenyl butyrate) 5e-05 to 0.005 M, kcat 318 ± 46 s^-1
  forward direction

Reaction: H2O + p-Nitrophenyl butyrate <-> Butanoate + p-Nitrophenol (SABIO-RK)